N-methyl-4-aminoantipyrine
Homo sapiens, Comparative Toxicogenomics Database, MeSH C000628646

Effects on cell and tissue processes:
- diphenyleneiodonium promotes the reaction [N-methyl-4-aminoantipyrine promotes the reaction [Hemin results in decreased energy homeostasis]], in HL-60 Cells (PMID 31356851)
- diphenyleneiodonium promotes the reaction [N-methyl-4-aminoantipyrine promotes the reaction [[Hemin results in decreased energy homeostasis] which results in decreased abundance of Adenosine Triphosphate]], in HL-60 Cells (PMID 31356851)
- N-methyl-4-aminoantipyrine promotes the reaction [Hemin results in decreased energy homeostasis], in HL-60 Cells (PMID 31356851)
- N-methyl-4-aminoantipyrine promotes the reaction [[Hemin results in decreased energy homeostasis] which results in decreased abundance of Adenosine Triphosphate], in HL-60 Cells (PMID 31356851)
- zinc protoporphyrin promotes the reaction [N-methyl-4-aminoantipyrine promotes the reaction [Hemin results in decreased energy homeostasis]], in HL-60 Cells (PMID 31356851)
- zinc protoporphyrin promotes the reaction [N-methyl-4-aminoantipyrine promotes the reaction [[Hemin results in decreased energy homeostasis] which results in decreased abundance of Adenosine Triphosphate]], in HL-60 Cells (PMID 31356851)
- diphenyleneiodonium promotes the reaction [N-methyl-4-aminoantipyrine promotes the reaction [Hemin results in increased negative regulation of cell population proliferation]], in HL-60 Cells (PMID 31356851)
- [Hemin co-treated with N-methyl-4-aminoantipyrine] results in increased negative regulation of cell population proliferation, in Granulocyte Precursor Cells (PMID 31356851)
- [montelukast results in increased susceptibility to N-methyl-4-aminoantipyrine] which results in increased negative regulation of cell population proliferation, in HL-60 Cells (PMID 31356851)
- N-methyl-4-aminoantipyrine promotes the reaction [Hemin results in increased negative regulation of cell population proliferation], in HL-60 Cells (PMID 31356851)
- N-methyl-4-aminoantipyrine results in increased negative regulation of cell population proliferation, in HL-60 Cells (PMID 31356851)
- [montelukast results in increased susceptibility to N-methyl-4-aminoantipyrine] which results in increased positive regulation of apoptotic process, in HL-60 Cells (PMID 31356851)
- N-methyl-4-aminoantipyrine promotes the reaction [Hemin results in increased positive regulation of apoptotic process], in HL-60 Cells (PMID 31356851)
- N-methyl-4-aminoantipyrine results in increased positive regulation of apoptotic process, in HL-60 Cells (PMID 31356851)
- [zinc protoporphyrin affects the susceptibility to N-methyl-4-aminoantipyrine] which results in decreased positive regulation of apoptotic process, in HL-60 Cells (PMID 31356851)
- diphenyleneiodonium promotes the reaction [[N-methyl-4-aminoantipyrine results in increased susceptibility to Hemin] which results in increased positive regulation of cytolysis], in HL-60 Cells (PMID 31356851)
- [N-methyl-4-aminoantipyrine results in increased susceptibility to Hemin] which results in increased positive regulation of cytolysis, in HL-60 Cells (PMID 31356851)
- [Tretinoin results in increased positive regulation of neutrophil differentiation] inhibits the reaction [[N-methyl-4-aminoantipyrine results in increased susceptibility to Hemin] which results in increased positive regulation of cytolysis], in HL-60 Cells (PMID 31356851)
- [Tretinoin results in increased positive regulation of neutrophil differentiation] inhibits the reaction [zinc protoporphyrin promotes the reaction [[N-methyl-4-aminoantipyrine results in increased susceptibility to Hemin] which results in increased positive regulation of cytolysis]], in HL-60 Cells (PMID 31356851)
- zinc protoporphyrin promotes the reaction [[N-methyl-4-aminoantipyrine results in increased susceptibility to Hemin] which results in increased positive regulation of cytolysis], in HL-60 Cells (PMID 31356851)
- N-methyl-4-aminoantipyrine promotes the reaction [Hemin results in increased positive regulation of necrotic cell death], in HL-60 Cells (PMID 31356851)
- [zinc protoporphyrin affects the susceptibility to N-methyl-4-aminoantipyrine] which results in decreased positive regulation of necrotic cell death, in HL-60 Cells (PMID 31356851)
- [Tretinoin results in increased positive regulation of neutrophil differentiation] inhibits the reaction [N-methyl-4-aminoantipyrine results in increased susceptibility to Hemin], in HL-60 Cells (PMID 31356851)
- [Tretinoin results in increased positive regulation of neutrophil differentiation] results in decreased susceptibility to [Hemin co-treated with N-methyl-4-aminoantipyrine], in HL-60 Cells (PMID 31356851)
